pifithrin-beta
Homo sapiens, Comparative Toxicogenomics Database, MeSH C558699

Pifithrin-beta results in decreased expression of protein:
- TP53 (PMID 35866996)

Interactions in context:
- 5'-fluoro-5'-deoxyadenosine inhibits the reaction [pifithrin-beta results in decreased expression of TRP53 protein] (PMID 35866996)
- pifithrin-beta inhibits the reaction [5'-fluoro-5'-deoxyadenosine results in increased expression of TRP53 protein] (PMID 35866996)

Effects on cell and tissue processes:
- pifithrin-beta inhibits the reaction [5'-fluoro-5'-deoxyadenosine results in increased negative regulation of cell population proliferation], in HCT116 Cells (PMID 35866996)
